Selenocysteinyl-tRNA(Sec) biosynthesis in Chlamydia muridarum (strain MoPn / Nigg)

Class: Aminoacyl-tRNA biosynthesis

Sub-pathway: L-seryl-tRNA(Sec) from L-serine and tRNA(Sec)
Step 1 of 1: Serine--tRNA ligase, gene serS (TC_0102), UniProt Q9PLJ7, EC 6.1.1.11
  tRNA(Ser) + L-serine + ATP = L-seryl-tRNA(Ser) + AMP + diphosphate + H(+) [RHEA:12292]
  tRNA(Sec) + L-serine + ATP = L-seryl-tRNA(Sec) + AMP + diphosphate + H(+) [RHEA:42580]
  Location: Cytoplasm
  Function: Catalyzes the attachment of serine to tRNA(Ser). Is also able to aminoacylate tRNA(Sec) with serine, to form the misacylated tRNA L-seryl-tRNA(Sec), which will be further converted into selenocysteinyl-tRNA(Sec).
  Evidence for the pathway: by sequence model
